DGCR8
Type: protein
Organism: Homo sapiens
Identifier: Q8WYQ5
Protein name: Microprocessor complex subunit DGCR8

Curated causal relations that act on it:
- USP1 (Ubiquitin carboxyl-terminal hydrolase 1) stabilizes DGCR8 by deubiquitination.
  Evidence (PMID 34188037; Homo sapiens, HEK-293T cell): Specifically, radiation-induced ATM-dependent phosphorylation of DGCR8 at serine 677 facilitates USP51 to bind, deubiquitinate, and stabilize DGCR8, which leads to the recruitment of DGCR8 and DGCR8's binding partner RNF168 to MDC1 and RNF8 at DSBs.
- ABL1 (Tyrosine-protein kinase ABL1) up-regulates the activity of DGCR8 by phosphorylation at Tyr267 (KRRTEEKyGGDSDHP).
  Evidence (PMID 26126715; Homo sapiens, HEK-293 cell): The kinase ABL phosphorylates the microprocessor subunit DGCR8 to stimulate primary microRNA processing in response to DNA damage. When coexpressed in HEK293T cells, ABL phosphorylated DGCR8 at Tyr(267).
- ATM (Serine-protein kinase ATM) stabilizes DGCR8 by phosphorylation at Ser677 (RVGKQLAsQKILQLL).
  Evidence (PMID 34188037; Homo sapiens, HEK-293T cell): Specifically, radiation-induced ATM-dependent phosphorylation of DGCR8 at serine 677 facilitates USP51 to bind, deubiquitinate, and stabilize DGCR8, which leads to the recruitment of DGCR8 and DGCR8's binding partner RNF168 to MDC1 and RNF8 at DSBs.